Pyridazines
Caenorhabditis elegans, Comparative Toxicogenomics Database, MeSH D011724

Pyridazines results in increased expression of mRNA:
- cyp-35A2, cyp-35A3, cyp-35A4, cyp-35A5, cyp-35C1 (PMID 26987796)

Effects on cell and tissue processes:
- Pyridazines results in decreased hatching, in Ovum (PMID 26987796)
